EC 7.1.1.10: ferredoxin--quinone oxidoreductase (H(+)-translocating)

Reaction catalysed:
- a plastoquinone + 2 reduced [2Fe-2S]-[ferredoxin] + 6 H(+)(in) = a plastoquinol + 2 oxidized [2Fe-2S]-[ferredoxin] + 4 H(+)(out)
Other names: NDH11 complex; NDH12 complex; NDH-1L' complex; NDH-1L complex
Comments:
- The enzyme, present in plants and cyanobacteria, couples electron transport from ferredoxin to plastoquinone and proton pumping from the cytoplasm to the thylakoid lumen.
- It participates in cyclic electron flow, retuning electrons generated by photosystem I to the plastoquinone pool, thus bypassing the generation of reducing power.
- It may also participate in respiration using electrons originating from NADPH via the action of EC 1.18.1.2 operating in the direction of ferredoxin reduction.
- It is a large complex, with some of its subunits resembling those from the bacterial/mitochondrial EC 7.1.1.2.
- However, it lacks the NADH-oxidizing module and instead has a module that interacts with ferredoxin.
- Several forms of the enzyme exist, differing in their exact combination of subunits used.
- Some of the forms participate in carbon dioxide hydration rather than electron transfer.
Class: Translocases (EC 7.-.-.-) > Catalysing the translocation of hydrons (EC 7.1.-.-) > Hydron translocation or charge separation linked to oxidoreductase reactions (EC 7.1.1.-)
Rhea reactions: a plastoquinone + 2 reduced [2Fe-2S]-[ferredoxin] + 6 H(+)(in) = a plastoquinol + 2 oxidized [2Fe-2S]-[ferredoxin] + 4 H(+)(out) (RHEA:67632)
